Regulon: NrdR regulon
Species: Acidovorax sp. JS42
Database: RegPrecise 3
Biological process: Deoxyribonucleotide biosynthesis
Effector: Deoxyribonucleotides
Regulator family: NrdR
Regulator locus tag: Ajs_1659
Regulog: NrdR - Comamonadaceae
Regulator type: Transcription factor
Regulation mode: repressor
Size: 5 genes in 2 operons
Method: comparative genomics reconstruction; positions are relative to the first gene's start codon

Regulated operons:
Operon nrdD-Ajs_0086-nrdG
  Sites: AAACTACCTATAGTGT at -61 (score 5.4); ACACTATATGTAGTGT at -29 (score 5.8)
  nrdD (Ajs_0087): Ribonucleotide reductase of class III (anaerobic), large subunit (EC 1.17.4.2)
  Ajs_0086: hypothetical protein
  nrdG (Ajs_0085): Ribonucleotide reductase of class III (anaerobic), activating protein (EC 1.97.1.4)
Operon nrdA-nrdB
  Sites: ACACTACCCCTAGTGT at -135 (score 5.3); ACACTAGATATAGTGT at -103 (score 5.9)
  nrdA (Ajs_3632): Ribonucleotide reductase of class Ia (aerobic), alpha subunit (EC 1.17.4.1)
  nrdB (Ajs_3633): Ribonucleotide reductase of class Ia (aerobic), beta subunit (EC 1.17.4.1)
